Gcnt3, glucosaminyl (N-acetyl) transferase 3, mucin type (Rattus norvegicus)

Lipid-related gene in the LIPID MAPS Proteome Database (LMP013005). Gene ID 286976. UniProt Q8CH87.

Synonyms: dI/C2/C4GnT; beta-16-N-acetylglucosaminyltransferase;
Map Location: 8q24
EC Number: 2.4.1.102
Summary: glycosylation enzyme; transfers glycosyl groups to mucins; controls expression of type I antigens on cell surface [RGD, Feb 2006]
Biophysicochemical Properties: pH dependence: Optimum pH is 7-8.5. ;
Catalytic Activity: UDP-N-acetyl-D-glucosamine + beta-D- galactosyl-1,3-N-acetyl-D-galactosaminyl-R = UDP + beta-D- galactosyl-1,3-(N-acetyl-beta-D-glucosaminyl-1,6)-N-acetyl-D- galactosaminyl-R.
Catalytic Activity: UDP-N-acetyl-D-glucosamine + beta-D- galactosyl-1,4-N-acetyl-D-glucosaminyl-R = UDP + N-acetyl-beta-D- glucosaminyl-1,6-beta-D-galactosyl-1,4-N-acetyl-D-glucosaminyl-R.
Function: Glycosyltransferase that can synthesize all known mucin beta 6 N-acetylglucosaminides. Mediates core 2 and core 4 O-glycan branching, 2 important steps in mucin-type biosynthesis. Has also I-branching enzyme activity by converting linear into branched poly-N-acetyllactosaminoglycans, leading to introduce the blood group I antigen during embryonic development.
Pathway: Protein modification; protein glycosylation.
Ptm: N-glycosylated
Similarity: Belongs to the glycosyltransferase 14 family
Subcellular Location: Golgi apparatus membrane ; Single-pass type II membrane protein .
KEGG pathways: Metabolic pathways; Mucin type O-Glycan biosynthesis; O-glycan biosynthesis, mucin type core
Reactome pathways: Metabolism of proteins; O-linked glycosylation; O-linked glycosylation of mucins; Post-translational protein modification
GO function: acetylgalactosaminyl-O-glycosyl-glycoprotein beta-1,6-N-acetylglucosaminyltransferase activity (IEA); beta-1,3-galactosyl-O-glycosyl-glycoprotein beta-1,6-N-acetylglucosaminyltransferase activity (IEA); N-acetyllactosaminide beta-1,6-N-acetylglucosaminyltransferase activity (IDA)
GO process: immunoglobulin production in mucosal tissue (IEA); intestinal absorption (IEA); kidney morphogenesis (IEA); protein glycosylation (IEA); tissue morphogenesis (IEA)
GO component: extracellular vesicular exosome (IEA); Golgi apparatus (IEA); integral component of membrane (IEA)
Domains: Glycosyl transferase, family 14